EC 2.7.7.15: choline-phosphate cytidylyltransferase (BRENDA) (part 3 of 3)

Fagone, P.; Gunter, C.; Sage, C.R.; Gunn, K.E.; Brewer, J.W.; Jackowski, S. CTP:phosphocholine cytidylyltransferase alpha is required for B-cell proliferation and class switch recombination (2009), J. Biol. Chem., 284, 6847-6854.
Organisms: Mus musculus
Source tissue: B-lymphocyte
Names used: CTP:phosphocholine cytidylyltransferase alpha

Inatsugi, R.; Kawai, H.; Yamaoka, Y.; Yu, Y.; Sekiguchi, A.; Nakamura, M.; Nishida, I. Isozyme-specific modes of activation of CTP:phosphorylcholine cytidylyltransferase in Arabidopsis thaliana at low temperature (2009), Plant Cell Physiol., 50, 1727-1735.
Organisms: Arabidopsis thaliana
Expression: up-regulated (at low temperature)
Source tissue: rosette leaf
Names used: CTP:phosphorylcholine cytidylyltransferase CCT1; CTP:phosphorylcholine cytidylyltransferase CCT2

Gehrig, K.; Ridgway, N. CTP:phosphocholine cytidylyltransferase alpha (CCTalpha) and lamins alter nuclear membrane structure without affecting phosphatidylcholine synthesis (2011), Biochim. Biophys. Acta, 1811, 377-385.
Organisms: Cricetulus griseus, Homo sapiens
Natural substrates and products: CTP + phosphocholine -> diphosphate + CDP-choline [Cricetulus griseus, Homo sapiens]
Function: physiological function (CTP:phosphocholine cytidylyltransferase alpha is a nuclear enzyme that catalyzes the rate-limiting step in the CDP-choline pathway for phosphatidylcholine synthesis. Lipid activation of the enzyme results in its translocation to the nuclear envelope and expansion of an intranuclear membrane network termed the nucleoplasmic reticulum by a mechanism involving membrane deformation. CCTalpha and lamins specifically cooperate to form the nucleoplasmic reticulum, but the overall structure of the nuclear envelope has a minimal impact on enzyme activity and phosphocholine synthesis) [Cricetulus griseus]; physiological function (CTP:phosphocholine cytidylyltransferase alpha is a nuclear enzyme that catalyzes the rate-limiting step in the CDP-choline pathway for phosphatidylcholine synthesis. The enzyme is not involved in the Hutchinson-Gilford progeria syndrome, overview) [Homo sapiens]
Localisation: cytoplasm [Homo sapiens]; immunohistochemic analysis of enzyme subcellular localization, overview [Cricetulus griseus, Homo sapiens]; nucleoplasm [Homo sapiens]; nucleoplasm (in CHO cells, CCTalpha is nucleoplasmic and colocalized with GFP-progerin in nuclear folds and invaginations) [Cricetulus griseus]; nucleoplasmic reticulum [Cricetulus griseus, Homo sapiens]; nucleus (lipid activation of the enzyme results in its translocation to the nuclear envelope and expansion of an intranuclear membrane network termed the nucleoplasmic reticulum by a mechanism involving membrane deformation) [Cricetulus griseus, Homo sapiens]
Source tissue: CHO cell [Cricetulus griseus]; fibroblast [Homo sapiens]
Names used: CCTalpha [Cricetulus griseus, Homo sapiens]; CTP:phosphocholine cytidylyltransferase alpha [Cricetulus griseus, Homo sapiens]

Strakova, J.; Demizieux, L.; Campenot, R.B.; Vance, D.E.; Vance, J.E. Involvement of cin axonal phosphatidylcholine synthesis and branching of neurons (2011), Biochim. Biophys. Acta, 1811, 617-625.
Organisms: Mus musculus, Rattus norvegicus, Rattus norvegicus Sprague-Dawley
Protein: two isozymes CTalpha and CTbeta2 [Mus musculus, Rattus norvegicus, Rattus norvegicus Sprague-Dawley]
Function: malfunction (isozyme CTbeta2 deficiency in distal axons reduces the incorporation of choline into by 95% whereas phosphatidylcholine synthesis in cell bodies/proximal axons is unaltered. Brains of mice lacking CTbeta2 have normal phosphatidylethanolamine content despite having 35% lower enzyme activity than wild-type brains. Axon branching, but not axon extension, is impaired in CTbeta2-deficient neurons. Phenotypes, overview) [Mus musculus, Rattus norvegicus]; physiological function (importance of isozyme CTbeta2 for phosphatidylcholine synthesis as well as for axon formation, growth and branching of primary sympathetic neurons) [Mus musculus, Rattus norvegicus]
Expression: up-regulated (in cultured primary neurons nerve growth factor increases the amount of isozyme CTbeta2, but not CTalpha, mRNA and protein) [Mus musculus, Rattus norvegicus]
Source tissue: astrocyte [Mus musculus, Rattus norvegicus]; brain [Mus musculus, Rattus norvegicus]; ganglion (superior cervical ganglia) [Mus musculus, Rattus norvegicus]; neuron (Cortical, primary sympathetic and cultured primary, isozyme CTbeta2 mRNA and protein are abundant in distal axons of mouse sympathetic neurons, whereas isozyme CTalpha mRNA and protein are not detected) [Mus musculus]; neuron (primary sympathetic and cultured primary, isozyme CTbeta2 mRNA and protein are abundant in distal axons of mouse sympathetic neurons, whereas isozyme CTalpha mRNA and protein are not detected) [Rattus norvegicus]
Names used: CTP:phosphocholine cytidylyltransferase-beta2 [Mus musculus, Rattus norvegicus]

Krahmer, N.; Guo, Y.; Wilfling, F.; Hilger, M.; Lingrell, S.; Heger, K.; Newman, H.W.; Schmidt-Supprian, M.; Vance, D.E.; Mann, M.; Farese, R.V.; Walther, T.C. Phosphatidylcholine synthesis for lipid droplet expansion is mediated by localized activation of CTP:phosphocholine cytidylyltransferase (2011), Cell Metab., 14, 504-515.
Organisms: Drosophila melanogaster, Mus musculus
Natural substrates and products: CTP + phosphocholine -> diphosphate + CDP-choline [Drosophila melanogaster, Mus musculus]
Activators (+): binding to the lipid droplets activates the enzyme [Drosophila melanogaster, Mus musculus]
Function: metabolism (the enzyme catalyzes a step in the Kennedy pathway for phosphatidylecholine synthesis, overview) [Drosophila melanogaster, Mus musculus]; physiological function (phosphatidylcholine acts as a surfactant to prevent lipid droplet coalescence, which otherwise yields large, lipolysis-resistant lipid droplets and triglyceride accumulation. The need for additional phosphatidylecholine to coat the enlarging surface during lipid droplet expansion is provided by the Kennedy pathway, which is activated by reversible targeting of the rate-limiting enzyme, CTP:phosphocholine cytidylyltransferase, to growing lipid droplet surfaces. CCT1 regulates lipid droplet size and triacylgylceride storage in vivo) [Drosophila melanogaster, Mus musculus]
Localisation: cytosol [Drosophila melanogaster, Mus musculus]; lipid droplet (CTP:phosphocholine cytidylyltransferase binds stably and via its amphipatic alpha helix to lipid droplet surface during surface expansion, which is essential for the lipid droplet. It is the only enzyme of the phosphatidylecholine synthesis Kennedy pathway that localizes in the lipid droplets) [Drosophila melanogaster, Mus musculus]; CCT1 Is mobile and shuttles between nucleus and cytosol before oleate loading. CCT1 targets to lipid droplets after an initial delay and relocalizes to the nucleus when oleate is removed. CCT1 is targeted to lipid droplets when phosphatidylcholine levels are inadequate [Drosophila melanogaster, Mus musculus]
Source tissue: S2 cell [Drosophila melanogaster]
Names used: CCT [Drosophila melanogaster, Mus musculus]; CCT1 [Drosophila melanogaster, Mus musculus]; CTP:phosphocholine cytidylyltransferase [Drosophila melanogaster, Mus musculus]

Ding, Z.; Taneva, S.G.; Huang, H.K.; Campbell, S.A.; Semenec, L.; Chen, N.; Cornell, R.B. A 22-mer segment in the structurally pliable regulatory domain of metazoan CTP:phosphocholine cytidylyltransferase facilitates both silencing and activating functions (2012), J. Biol. Chem., 287, 38980-38991.
Organisms: Caenorhabditis elegans, Drosophila melanogaster, Rattus norvegicus, Saccharomyces cerevisiae
Function: the enzyme is composed of a catalytic head domain and a regulatory tail, the latter is composed of a long membrane lipid-inducible amphipathic helix, followed by a highly disordered segment. The tail region has dual functions as a regulator of membrane binding/enzyme activation and as an inhibitor of catalysis in the unbound form of the enzyme, suggesting conformational plasticity. Full activation of CCTmay require not only loss of a silencing conformation in the membrane-inducible amphipathic helix but a gain of an activating conformation, promoted by membrane binding [Rattus norvegicus]; the enzyme is composed of a catalytic head domain and a regulatory tail, the latter is composed of a long membrane lipid-inducible amphipathic helix, followed by a highly disordered segment. The tail region has dual functions as a regulator of membrane binding/enzyme activation and as an inhibitor of catalysis in the unbound form of the enzyme, suggesting conformational plasticity. Full activation of CCTmay require not only loss of a silencing conformation in the membrane-inducible amphipathic helix but a gain of an activating conformation, promoted by membrane binding. The conserved 22-residue segment in domain M contributes to both silencing and membrane binding/activation of metazoan [Drosophila melanogaster, Saccharomyces cerevisiae, Caenorhabditis elegans]; physiological function (CTP:phosphocholine cytidylyltransferase is an amphitropic enzyme that regulates phosphatidylcholine synthesis) [Drosophila melanogaster, Rattus norvegicus, Saccharomyces cerevisiae, Caenorhabditis elegans]
Variants: creation of a chimeric enzyme by fusing the catalytic domain of Rattus norvegicus CCTalpha to the regulatory tail of CCT from Caenorhabditis elegans, the tail domain of the invertebrate CCT is competent for both suppression of catalytic activity and for activation by lipid vesicles [Caenorhabditis elegans]; creation of a chimeric enzyme by fusing the catalytic domain of Rattus norvegicus CCTalpha to the regulatory tail of CCT from Drosophila melanogaster, the tail domain of the invertebrate CCT is competent for both suppression of catalytic activity and for activation by lipid vesicles [Drosophila melanogaster]; creation of a chimeric enzyme by fusing the catalytic domain of Rattus norvegicus CCTalpha to the regulatory tail of CCT from Saccharomyces cerevisiae [Saccharomyces cerevisiae]; creation of chimeric enzymes by fusing the catalytic domain of rat CCTalpha to the regulatory tail of CCTs from Drosophila melanogaster, Caenorhabditis elegans, or Saccharomyces cerevisiae or to alpha-synuclein. Deletion of the a highly amphipathic 22-residue segment in the membrane-inducible amphipathic helix increased the lipid-independent Vmax by 10fold, equivalent to the effect of deleting the entire tail, and severely weakened membrane binding affinity, but membrane binding is required for additional increases in catalytic efficiency. The conserved 22-residue segment in domain M contributes to both silencing and membrane binding/activation of metazoan [Rattus norvegicus]
Subunits: the enzyme is composed of a catalytic head domain and a regulatory tail [Drosophila melanogaster, Rattus norvegicus, Saccharomyces cerevisiae, Caenorhabditis elegans]
Names used: CCT [Drosophila melanogaster, Rattus norvegicus, Saccharomyces cerevisiae, Caenorhabditis elegans]; CTP:phosphocholine cytidylyltransferase [Drosophila melanogaster, Rattus norvegicus, Saccharomyces cerevisiae, Caenorhabditis elegans]

Goulbourne, C.N.; Malhas, A.N.; Vaux, D.J. The induction of a nucleoplasmic reticulum by prelamin A accumulation requires CTP:phosphocholine cytidylyltransferase-alpha (2011), J. Cell Sci., 124, 4253-4266.
Organisms: Homo sapiens
Function: malfunction (acute prelamin A accumulation after reduction of the activity of the ZMPSTE24 endoprotease by siRNA knockdown, results in the generation of a complex nucleoplasmic reticulum that depends for its formation on the CTP:phosphocholinecytidylyltransferase-a, this structure can form during interphase, confirming that it is independent of mitosis and therefore not a consequence of disordered nuclear envelope assembly); physiological function (nucleoplasmic reticulum development seems dependent on the enzyme CTP:phosphocholine-cytidylyltransferase-alpha, which is responsible for phosphatidylcholine synthesis for the biosynthesis and curvature of membranes, but nucleoplasmic reticulum development is independent of mitosis. Colocalisation of prelamin A and lamin B1 with a developing nucleoplasmic reticulum is dependent on CTP:phosphocholine-cytidylyltransferase-alpha)
Localisation: membrane; nucleoplasmic reticulum; nucleus (CCT-alpha forms intranuclear foci that colocalise with invaginations in prelamin-A-accumulating cells, overview)
Source tissue: MEF cell
Names used: CCT-alpha; choline-phosphate cytidylyltransferase A; CTP:phosphocholine cytidylyltransferase-alpha

Brault, J.P.; Friesen, J.A. Characterization of cytidylyltransferase enzyme activity through high performance liquid chromatography (2016), Anal. Biochem., 510, 26-32.
Organisms: Rattus norvegicus
Natural substrates and products: CTP + phosphocholine -> diphosphate + CDP-choline
Substrates and products: development of an assay method for determination of the catalytic activity measuring the production of radiolabeled CDP-choline from 14C-labeled phosphocholine, and separation of non-radioactive CDP-choline from CTP by C18 reverse phase HPLC using a mobile phase of 0.1 M ammonium bicarbonate (98%) and acetonitrile (2%) at pH 7.4, evaluation, overview
Activators (+): the full length CCT requires activation via association with lipids and has been reported to have activity 50fold lower in the absence of lipids when compared to the activity of CCTalpha236
KM: 2.49 mM for phosphocholine (K0.5 value, Hill coefficient 0.992, pH 7.0, 37°C); 2.49 mM for phosphocholine (pH 7.0, 37°C, enzyme mutant CCTalpha236); 3.15 mM for CTP (pH 7.0, 37°C, enzyme mutant CCTalpha236); 4.07 mM for CTP (K0.5 value, Hill coefficient 1.59, pH 7.0, 37°C)
Specific activity: 3.85 µmol/min/mg (truncated enzyme mutant CCTalpha236, pH 7.0,37°C)
Function: evolution (the enzyme is a member of the cytidylyltransferase family of enzymes that utilize cytidine 5'-triphosphate (CTP) to synthesize molecules that are typically precursors to membrane phospholipids); metabolism (the enzyme catalyzes conversion of phosphocholine and CTP to cytidine diphosphocholine (CDP-choline), a step critical for synthesis of the membrane phospholipid phosphatidylcholine)
Variants: construction of a truncated version of rat CCTalpha, CCTalpha236. The full length CCT requires activation via association with lipids and has been reported to have activity 50fold lower in the absence of lipids when compared to the activity of CCTalpha236
pH optimum: 7 (assay at)
Temperature optimum: 37 °C (assay at)
Purification: recombinant truncated enzyme mutant CCTalpha236 by CM-sepharose chromatography
Application: analysis (CTP:phosphocholine cytidylyltransferase enzyme assay that employs separation of non-radioactive CDP-choline from CTP. The assay was tested using a truncated version of rat CCTalpha by measuring CDP-choline product formation, and the HPLC method can be applied to glycerol 3-phosphate cytidylyltransferase and CTP:2-C-methyl-D-erythritol-4-phosphate cytidylyltransferase synthetase (CMS), members of the cytidylyltransferase family that produce CDP-glycerol and CDP-methylerythritol, respectively)
Names used: CCT; CCTalpha236; choline phosphate cytidylyltransferase; CTP:phosphocholine cytidylyltransferase; cytidylyltransferase

Cornell, R.B.; Taneva, S.G.; Dennis, M.K.; Tse, R.; Dhillon, R.K.; Lee, J. Disease-linked mutations in the phosphatidylcholine regulatory enzyme CCTalpha impair enzymatic activity and fold stability (2019), J. Biol. Chem., 294, 1490-1501 .
Organisms: Homo sapiens
Protein: PCYT1A (P49585)
Natural substrates and products: CTP + phosphocholine -> diphosphate + CDP-choline
Function: malfunction (mutations in the gene encoding CTP:phosphocholine cytidylyltransferase (PCYT1A) cause three distinct pathologies in humans: lipodystrophy, spondylometaphyseal dysplasia with cone-rod dystrophy (SMD-CRD), and isolated retinal dystrophy); metabolism (CTP:phosphocholine cytidylyltransferase is the key regulatory enzyme in phosphatidylcholine synthesis)
Source tissue: fibroblast
Variants: A93T (moderate solubility, but impaired catalytic activity and thermal destabilization. Mutation causes retinal dystrophy); A99T (moderate solubility, but impaired catalytic activity and thermal destabilization. Mutation causes spondylometaphyseal dysplasia); A99V (moderate solubility, but impaired catalytic activity and thermal destabilization. Mutation causes spondylometaphyseal dysplasia); E129K (moderate solubility, but impaired catalytic activity and thermal destabilization. Mutation causes spondylometaphyseal dysplasia); E280del (a single amino acid deletion in the autoinhibitory helix increases the constitutive (lipid-independent) enzyme activity x024fold. E280del enhances the response of the enzyme to anionic lipid vesicles 4fold. Mutation causes lipodystrophy in heterozygous status. Mutation causes lipodystrophy); F191L (severely reduced expression levels, suggesting aggregation and potential degradation of misfolded protein. Mutation causes spondylometaphyseal dysplasia); P150A (missense variant in the catalytic domain, low solubility linked to reduced activity in cell lysates, consistent with aberrant folding and aggregation. Mutation causes spondylometaphyseal dysplasia with cone-rod dystrophy); R223S (mutation in a signal-transducing linker between the catalytic and membrane-binding domains, impaired enzymatic activity without fold-destabilization. Mutation causes spondylometaphyseal dysplasia); R283stop (severely reduced expression levels, suggesting aggregation and potential degradation of misfolded protein. Mutation causes spondylometaphyseal dysplasia); S114T (severely reduced expression levels, suggesting aggregation and potential degradation of misfolded protein. Mutation causes spondylometaphyseal dysplasia); S333L.fs164 (severely reduced expression levels, suggesting aggregation and potential degradation of misfolded protein. Mutation causes lipodystrophy); V142M (missense variant in the catalytic domain, low solubility linked to reduced activity in cell lysates, consistent with aberrant folding and aggregation. Mutation causes lipodystrophy in heterozygous status)
Thermal stability: 47.5 °C (Tm-value for mutant enzyme A99T); 48.7 °C (Tm-value for mutant enzyme E129K); 49.5 °C (Tm-value for mutant enzyme A93T); 50.3 °C (Tm-value for mutant enzyme A99V); 50.7 °C (Tm-value for mutant enzyme E280del); 54.5 °C (Tm-value for wild-type enzyme isolated from the particulate fraction after denaturation and renaturation); 55 °C (Tm-value for wild-type enzyme purified in native form from the soluble fraction of COS cells); 56.1 °C (Tm-value for mutant enzyme Y240H); 57.1 °C (Tm-value for mutant enzyme R223S)
Cloning: expression in COS-1 cells, which have very low endogenous CTP:phosphocholine cytidylyltransferase activity
Names used: CCTalpha; CTP:phosphocholine cytidylyltransferase CCT; PCYT1A

Caldo, K.M.P.; Xu, Y.; Falarz, L.; Jayawardhane, K.; Acedo, J.Z.; Chen, G. Arabidopsis CTP phosphocholine cytidylyltransferase 1 is phosphorylated and inhibited by sucrose nonfermenting 1-related protein kinase 1 (SnRK1) (2019), J. Biol. Chem., 294, 15862-15874 .
Organisms: Arabidopsis thaliana
Protein: CCT1 (Q9ZV56)
Natural substrates and products: CTP + phosphocholine -> diphosphate + CDP-choline
Post-translational modification: phosphoprotein (sucrose nonfermenting 1-related protein kinase 1 (SnRK1) mediates the phosphorylation and concomitant inhibition of CTP:phosphocholine cytidylyltransferase 1 (AtCCT1))
pI: 3.79 (calculated from sequence)
Cloning: overexpression of the CTP:phosphocholine cytidylyltransferase (AtCCT1) catalytic domain in Nicotiana benthamiana leaves increased phosphatidylcholine content, and sucrose nonfermenting 1-related protein kinase 1 (SnRK1) co-expression reduces this effect
Names used: AtCCT1; CTP:phosphocholine cytidylyltransferase

Pati, S.; Ingram, L.M.; Sun, M.K.; Wagner, J.J.; Cummings, B.S. Localization and expression of CTP phosphocholine cytidylyltransferase in rat brain following cocaine exposure (2019), J. Chem. Neuroanat., 96, 1-6 .
Organisms: Rattus norvegicus
Protein: Pcyt1b (Q9QZC4)
Natural substrates and products: CTP + phosphocholine -> diphosphate + CDP-choline
Expression: down-regulated (CCTbeta expression decreases in the Purkinje cells of the cerebellum following cocaine exposure)
Localisation: cytosol (CCTbeta expression appears to be cytosolic within these Purkinje cells)
Source tissue: brain; cerebellar Purkinje cell; cerebellum; hippocampus
Names used: CCTbeta; CTP:phosphocholine cytidylyltransferase

Yue, L.; McPhee, M.J.; Gonzalez, K.; Charman, M.; Lee, J.; Thompson, J.; Winkler, D.F.H.; Cornell, R.B.; Pelech, S.; Ridgway, N.D. Differential dephosphorylation of CTP phosphocholine cytidylyltransferase upon translocation to nuclear membranes and lipid droplets (2020), Mol. Biol. Cell, 31, 1047-1059 .
Organisms: Homo sapiens
Protein: PCYT1A (P49585)
Natural substrates and products: CTP + phosphocholine -> diphosphate + CDP-choline
Function: physiological function (CTP:phosphocholine cytidylyltransferase-alpha (CCTalpha) and CCTbeta catalyze the rate limiting step in phosphatidylcholine biosynthesis)
Localisation: nuclear membrane (nuclear membrane association of CCTa induced by oleate loading is linked to dephosphorylation of S319)
Post-translational modification: phosphoprotein (oleate treatment of cultured cells triggers CCTalpha translocation to the nuclear envelope and nuclear lipid droplets and rapid dephosphorylation of pS319. Removal of oleate leads to dissociation of CCTalpha from the nuclear envelope and increased phosphorylation of S319. Choline depletion of cells causes CCTalpha translocation to the nuclear envelope and S319 dephosphorylation. Y359 and S362 are constitutively phosphorylated during oleate addition and removal. The P-domain undergoes negative charge polarization due to dephosphorylation of S319 and possibly other proline-directed sites and retention of Y359 and S362 phosphorylation. Dephosphorylation of S319 and S315 is involved in CCTalpha recruitment to nuclear membranes)
Names used: CCTalpha; CTP:phosphocholine cytidylyltransferase

Ogasawara, Y.; Cheng, J.; Tatematsu, T.; Uchida, M.; Murase, O.; Yoshikawa, S.; Ohsaki, Y.; Fujimoto, T. Long-term autophagy is sustained by activation of CCTbeta3 on lipid droplets (2020), Nat. Commun., 11, 4480 .
Organisms: Mus musculus
Natural substrates and products: CTP + phosphocholine -> diphosphate + CDP-choline
Function: drug target (CTP:phosphocholine cytidylyltransferase beta3 (CCTbeta3) may be targeted to suppress prolonged autophagy in cancer cells in vivo); physiological function (phosphatidylcholine synthesis through CCTbeta3 (CTP:phosphocholine cytidylyltransferase beta3) activation on lipid droplets is crucial for sustaining autophagy and long-term cell survival)
Source tissue: embryo; fibroblast (embryonic)
Names used: CCTbeta3; CTP:phosphocholine cytidylyltransferase beta3

Hemdan, T.; Turker, P.; Malmstroem, P.U.; Segersten, U. Choline-phosphate cytidylyltransferase-alpha as a possible predictor of survival and response to cisplatin neoadjuvant chemotherapy in urothelial cancer of the bladder (2018), Scand. J. Urol., 52, 200-205 .
Organisms: Homo sapiens
Protein: PCYT1A (P49585)
Application: diagnostics (CCT-alpha status is not predictive of outcome of neoadjuvant cisplatin-based chemotherapy response in patients with T2-T4 bladder cancer. In the control group with cystectomy only it has prognostic value)
Names used: CCT-alpha; choline-phosphate cytidylyltransferase-alpha

Izrael, R.; Marton, L.; Nagy, G.N.; Palinkas, H.L.; Kucsma, N.; Vertessy, B.G. Identification of a nuclear localization signal in the Plasmodium falciparum CTP phosphocholine cytidylyltransferase enzyme (2020), Sci. Rep., 10, 19739 .
Organisms: Plasmodium falciparum
Protein: CTP (P49587)
Natural substrates and products: CTP + phosphocholine -> diphosphate + CDP-choline
Function: metabolism (rate limiting step of the de novo phosphatidylcholine biosynthesis is catalysed by CTP:phosphocholine cytidylyltransferase, which has a key regulatory function within the pathway)
Localisation: cytoplasm (activation of phosphatidylcholine biosynthesis by phospholipase C treatment induces the partial nuclear-to-cytoplasmic translocation of the enzyme); nucleus (Plasmodium-specific lysine-rich insertion within the catalytic domain of the enzyme acts as a nuclear localization signal and its deletion decreases the nuclear propensity of the protein in the model cell line. The putative membrane-binding domain also affected the nuclear localization of the protein. Activation of phosphatidylcholine biosynthesis by phospholipase C treatment induces the partial nuclear-to-cytoplasmic translocation of the enzyme)
Names used: CTP:phosphocholine cytidylyltransferase; PfCCT

Marton, L.; Hajdu, F.; Nagy, G.N.; Kucsma, N.; Szakacs, G.; Vertessy, B.G. Heterologous expression of CTP phosphocholine cytidylyltransferase from Plasmodium falciparum rescues Chinese Hamster Ovary cells deficient in the Kennedy phosphatidylcholine biosynthesis pathway (2018), Sci. Rep., 8, 8932 .
Organisms: Plasmodium falciparum
Protein: Q8IEE9
Natural substrates and products: CTP + phosphocholine -> diphosphate + CDP-choline
KM: 0.17 mM for CTP (pH and temperature not specified in the publication, wild-type enzyme); 0.28 mM for CTP (pH and temperature not specified in the publication, H630N mutant)
kcat: 0.0007 s-1 for CTP (H630N mutant, pH and temperature not specified in the publication); 1.45 s-1 for CTP (wild-type enzyme, pH and temperature not specified in the publication)
Function: metabolism (rate-limiting enzyme of the lipid biosynthesis pathway)
Variants: H45N/H630N (inactive enzyme); H630N (mutation diminishes the catalytic rate constant of the enzyme); R96H/R681H (thermosensitive mutant)
Cloning: heterologous expression of CTP:phosphocholine cytidylyltransferase from Plasmodium falciparum rescues Chinese Hamster Ovary cells deficient in the Kennedy phosphatidylcholine biosynthesis pathway
Purification: mutant enzyme H630N
Names used: CCT; CTP:phosphocholine cytidylyltransferase; PF3D7_1316600

Moitra, S.; Pawlowic, M.C.; Hsu, F.F.; Zhang, K. Phosphatidylcholine synthesis through cholinephosphate cytidylyltransferase is dispensable in Leishmania major (2019), Sci. Rep., 9, 7602 .
Organisms: Leishmania major
Protein: LMJF_18_1330 (Q4QDQ6)
Natural substrates and products: CTP + phosphocholine -> diphosphate + CDP-choline
Function: malfunction (without cholinephosphate cytidylyltransferase (CPCT), Leishmania major parasites cannot incorporate choline into phosphatidylcholine, yet the CPCT-null mutants contain similar levels of phosphatidylcholine and phosphatidylethanolamine as wild type parasites. Loss of CPCT does not affect the growth of parasites in complete medium or their virulence in mice. The results suggest that other mechanisms of phosphatidylcholine synthesis can compensate the loss of CPCT. CPCT-null parasites exhibit severe growth defects when ethanolamine and exogenous lipids became limited or when they are co-cultured with certain bacteria that are known to be members of sandfly midgut microbiota); metabolism (the enzyme catalyzes the formation of CDP-choline, a key intermediate in the choline branch of the Kennedy pathway)
Localisation: endoplasmic reticulum (mainly located in the endoplasmic reticulum)
Names used: cholinephosphate cytidylyltransferase; cpcT; LmjF.18.1330